# Epha5
Organism: Mus musculus
Protein name: Ephrin type-A receptor 5

Receptors in cell-cell communication lists:
Efna2 (Ephrin-A2): listed by Baccin 2020, ConnectomeDB2025; most lists have ligand and receptor the other way round; inferred from the human pair; membrane ligand; curators' verdict: correct; PMID 22568954, 9330863
Efna3 (Ephrin-A3): listed by Baccin 2020, ConnectomeDB2025; most lists have ligand and receptor the other way round; inferred from the human pair; membrane ligand; curators' verdict: not expressed; PMID 22568954
Efna4 (Ephrin-A4): listed by Baccin 2020, ConnectomeDB2025; most lists have ligand and receptor the other way round; inferred from the human pair; membrane ligand; curators' verdict: not expressed; PMID 22568954
Efna5 (Ephrin-A5): listed by Baccin 2020, ConnectomeDB2025; most lists have ligand and receptor the other way round; inferred from the human pair; membrane ligand; curators' verdict: correct; PMID 22568954, 9330863
Efna1 (Ephrin-A1): listed by ConnectomeDB2025; most lists have ligand and receptor the other way round; inferred from the human pair; PMID 22568954